Organism: Arabidopsis thaliana
Category: Metabolite Pathway / Metabolic

Reactions:
1. Transport: Deoxycytidine [Extracellular Space] <=> Deoxycytidine [Cytosol]; transporter: nucleoside carrier protein (?)
2. nucleoside triphosphate + Deoxycytidine => nucleoside diphosphate + dCMP + Hydrogen Ion; catalysed by deoxynucleoside kinase (dNK); EC 2.7.1.74; in Cytosol
3. Adenosine triphosphate + dCMP => Adenosine diphosphate + dCDP; catalysed by UMP/CMP kinase (PYR6); EC 2.7.4.14; in Cytosol
4. Adenosine triphosphate + dCDP => dCTP + Adenosine diphosphate; catalysed by nucleoside-diphosphate kinase 1 (NDPK1); EC 2.7.4.6; in Cytosol
5. Hydrogen Ion + Deoxycytidine + Water => Ammonium + Deoxyuridine; catalysed by cytidine deaminase (CDA1); EC 3.5.4.5; in Cytosol
6. Adenosine triphosphate + Deoxyuridine => Adenosine diphosphate + dUMP; catalysed by thymidine kinase 1a (TK1a); EC 2.7.1.21; in Cytosol
7. 5,10-methylene-tetrahydrofolate + dUMP => 5-Thymidylic acid + a 7,8-dihydrofolate; catalysed by DHFR-TS (THY-1); EC 2.1.1.45; in Cytosol
8. 5-Thymidylic acid + Adenosine triphosphate => Adenosine diphosphate + dTDP; catalysed by thymidylate kinase (ZEU1); EC 2.7.4.9; in Cytosol
9. Adenosine triphosphate + dTDP => Thymidine 5'-triphosphate + Adenosine diphosphate; catalysed by nucleoside-diphosphate kinase 1 (NDPK1); in Cytosol
10. Transport: Thymidine [Extracellular Space] <=> Thymidine [Cytosol]; transporter: nucleoside carrier protein (?)
11. Adenosine triphosphate + Thymidine => 5-Thymidylic acid + Adenosine diphosphate + Hydrogen Ion; catalysed by thymidine kinase 1a (TK1a); in Cytosol

Proteins:
deoxynucleoside kinase (dNK, Q501D4); nucleoside-diphosphate kinase 1 (NDPK1, P39207); UMP/CMP kinase (PYR6, O04905); thymidine kinase 1a (TK1a, Q9S750); cytidine deaminase (CDA1, O65896); nucleoside carrier protein (?, Z0Z000); thymidylate kinase (ZEU1, Q0WW55); DHFR-TS (THY-1, Q05762)

Metabolites:
5,10-methylene-tetrahydrofolate; 5-Thymidylic acid; Adenosine diphosphate; Adenosine triphosphate; Ammonium; Deoxycytidine; Deoxyuridine; Hydrogen Ion; Thymidine; Thymidine 5'-triphosphate; Water; a 7,8-dihydrofolate; dCDP; dCMP; dCTP; dTDP; dUMP; nucleoside diphosphate; nucleoside triphosphate

Summary:
The cytosolic salvage of precursors used to synthesize pyrimidine deoxyribonucleotides from the environment is an important alternative to the energetically expensive de novo synthesis pathway. Since the negative charge of the deoxyribonucleotide phosphate groups prevents their import into the cell, salvage is restricted to deoxyribonucleosides which are transported into the cell via facilitated diffusion by a nucleoside carrier protein. Following uptake into the cell, the deoxyribonucleosides are phosphorylated. Phosphorylation imparts negative charges to the compounds, effectively trapping them within the cell. After transport into the cell, 2'-deoxycytidine has two fates. The first route starts with the conversion of 2'-deoxycytidine into dCMP by deoxynucleoside kinase. This is followed by the conversion of dCMP into dCDP by UMP/CMP kinase, requiring a magnesium ion cofactor, and then the conversion of dCDP into dCTP by nucleoside-diphosphate kinase, requiring a magnesium ion cofactor. The second route starts with the conversion of 2'-deoxycytidine into 2'-deoxyuridine by cytidine deaminase, requiring a zinc ion cofactor. This is followed by the conversion of 2'-deoxyuridine into dUMP by thymidine kinase, and then the conversion of dUMP into dTMP by dihydrofolate reductase-thymidylate synthase. Alternatively, dTMP can be synthesized by thymidine kinase using thymidine transported into the cell by a nucleoside carrier protein. Next, thymidylate kinase converts dTMP into dTDP, and then nucleoside-diphosphate kinase, requiring a magnesium ion cofactor, converts dTDP into dTTP.

References:
PMID 19563437, PMID 22897443, PMID 11130712, PMID 27862469, PMID 10024464, PMID 10469156, PMID 10617197, PMID 9576794, PMID 11130714

Pathway: Pyrimidine Deoxyribonucleosides Salvage (SMP0012077, PW012939)